Curated chemical-gene interactions, Comparative Toxicogenomics Database
Organism: Xenopus laevis

The compound results in increased activity of protein:
- CFTR (PMID 15229107)

Compound: Cyclic AMP (MeSH D000242)
